Pathway figure: Association of Mutations Identified in Xanthinuria with the Function and Inhibition Mechanism of Xanthine Oxidoreductase
Paper: Association of Mutations Identified in Xanthinuria with the Function and Inhibition Mechanism of Xanthine Oxidoreductase. Mai Sekine, et al. Biomedicines. 2021 Nov;9(11):1723. PMC8615798, F6
Candidate Homo sapiens genes, from OCR of the figure and alias matching: MOCS1, MOCS2, MOCS3, GPHN, MOCOS

Caption: XOR deficiency and the biosynthetic pathway of Moco. The classifications of the types of Moco and XOR deficiency is shown on the left and right, respectively. Enzymes involved in the biosynthesis of Moco are shown in red. Mutations causing Moco deficiency have been identified in the genes MOCS1 (type A), MOCS2 or MOCS3 (type B), and rarely in GPHN (type C). The domain structures of SO, AO, and XOR and the final maturity of Moco are shown. The atoms coordinating to Mo are shown in the purple boxes.
